MNXR118653: reaction in the MetaNetX namespace

Reaction: a [disordered-form [Fe-S] cluster scaffold protein] + an S-sulfanyl-[L-cysteine desulfurase] = an S-sulfanyl-[cysteine desulfurase]-[disordered-form scaffold protein] complex
Not balanced or not checked.

The same reaction in each source database:
- MetaCyc RXN-14381: an S-sulfanyl-[L-cysteine desulfurase] + a [disordered-form [Fe-S] cluster scaffold protein] => an S-sulfanyl-[cysteine desulfurase]-[disordered-form scaffold protein] complex
